Reaction class: C1y-C8x:N1y-*:C1z+N1y-C8y+N4x; C1z-C8y:C1a-*:C1x+C1y+C8y-C1b+C8x+C8y; C8y-C8x:O7a-*:C8x+C8x-C8x+C8x; N1y-N1a:C1a+C1y-*+*:C1x-C1b; N1y-N4x:C1a-*:C1y+C8y-C8x+C8y
KEGG reaction class RC02172 (atom-type changes at the reaction centre, the different atoms and the matched atoms)

## Substrate-product pairs
  Tryptamine / Physostigmine

## Reactions
  Tryptamine <=> Physostigmine (R08481)
